microRNA: hsa-miR-382-3p
Species: Homo sapiens
Database: DIANA-TarBase

Experimentally supported targets (43):
- ACTR8 (actin related protein 8)
- BMP2 (bone morphogenetic protein 2)
- CAB39 (calcium binding protein 39)
- CARNMT1 (carnosine N-methyltransferase 1)
- CHD4 (chromodomain helicase DNA binding protein 4)
- CNIH1 (cornichon family member 1)
- CRK (CRK proto-oncogene, adaptor protein)
- DUSP3 (dual specificity phosphatase 3)
- FAM91A1 (family with sequence similarity 91 member A1)
- FUBP3 (far upstream element binding protein 3)
- GOLM2 (golgi membrane protein 2)
- HNRNPH2 (heterogeneous nuclear ribonucleoprotein H2)
- HSD17B12 (hydroxysteroid 17-beta dehydrogenase 12)
- INTS14 (integrator complex subunit 14)
- JMJD1C (jumonji domain containing 1C)
- KCNJ6 (potassium inwardly rectifying channel subfamily J member 6)
- KLF7 (KLF transcription factor 7)
- KMT5B (lysine methyltransferase 5B)
- LARP1 (La ribonucleoprotein 1, translational regulator)
- LTBP1 (latent transforming growth factor beta binding protein 1)
- MYL6 (myosin light chain 6)
- NEXMIF (neurite extension and migration factor)
- NSRP1 (nuclear speckle splicing regulatory protein 1)
- PANK3 (pantothenate kinase 3)
- PCNX1 (pecanex 1)
- PIK3C2A (phosphatidylinositol-4-phosphate 3-kinase catalytic subunit type 2 alpha)
- PITPNC1 (phosphatidylinositol transfer protein cytoplasmic 1)
- PJA2 (praja ring finger ubiquitin ligase 2)
- POLR2B (RNA polymerase II subunit B)
- PRUNE2 (prune homolog 2 with BCH domain)
- RIMBP2 (RIMS binding protein 2)
- S100A14 (S100 calcium binding protein A14)
- SCML1 (Scm polycomb group protein like 1)
- SELENOS (selenoprotein S)
- SETD2 (SET domain containing 2, histone lysine methyltransferase)
- SMARCC2 (SWI/SNF related BAF chromatin remodeling complex subunit C2)
- ST8SIA1 (ST8 alpha-N-acetyl-neuraminide alpha-2,8-sialyltransferase 1)
- TARS1 (threonyl-tRNA synthetase 1)
- TMEM33 (transmembrane protein 33)
- TP53BP2 (tumor protein p53 binding protein 2)
- TRMT10B (tRNA methyltransferase 10B)
- ZNF292 (zinc finger protein 292)
- ZNF697 (zinc finger protein 697)
